Kinetic measurements of one enzymatic reaction
Bos taurus: apyrase (EC 3.6.1.5), ENTPD1 (O18956). Source: Hydrolysis of P2-purinoceptor agonists by a purified ectonucleotidase from the bovine aorta, the ATP-diphosphohydrolase (PMID 8630086).
  - forward direction; tissue aorta; cofactor Ca2+; rate law Michaelis-Menten; pH 7.5, 37 °C; Vmax 0.00033 ± 1.667e-06 mol s^-1 g^-1, concentration(Ca2+) 0.008 M, Km(2-Methylthio-ATP) 2.79e-05 ± 4e-07 M, concentration(2-Methylthio-ATP) 6e-06 to 0.0001 M, concentration(unknown compound) 5e-05 mg/ml

Reaction: 2 H2O + 2-Methylthio-ATP <-> 2 Phosphate + 2-Methylthio-AMP (SABIO-RK)